MNXR126645: Sterol O-acyltransferase 1

Reaction: ergosteryl ester + CoA = Acyl-CoA + ergosterol
Not balanced or not checked.

The same reaction in each source database:
- ModelSEED rxn12855 (Sterol O-acyltransferase 1; ARE1): Ergosterol + Acyl-CoA = CoA + ergosterol-ester
